Pathway figure: miRNAs involved in the autophagy pathways
Paper: The role of microRNAs in cell death pathways. Ji Hoon Jang, et al. Yeungnam Univ J Med. 2021 Apr;38(2):107-117. PMC8016624, Fig. 4
Possible Homo sapiens genes, matched automatically to the figure's text: MLST8, MTOR, CAT, ELF2, EIF2A, MIR630, ATG12

Caption: miRNAs involved in the autophagy pathways. Autophagy occurs under a variety of conditions, such as cell growth signaling, glucose deficiency, hypoxia, genotoxicity, and endoplasmic reticulum (ER) stress, and activates signaling pathways that initiate or inhibit the autophagy cascade. The mTOR and AMPK proteins are important regulators of the autophagy pathway. mLST8, mammalian lethal with Sec13 protein 8, also referred to as GβL; mTOR, mammalian target of rapamycin; Raptor, regulatory-associated protein of mTOR; mTORC1, mTOR complex 1; ULK, Unc-51-like kinase; AMPK, AMP-activated protein kinase; TAK1, transforming growth factor β-activated kinase 1; ATG4, autophagy-related 4 cysteine peptidase; LC3, microtubule-associated proteins 1A/1B light chain 3B; AMP, adenosine monophosphate; ATP, adenosine triphosphate; LKB1, liver kinase B1; CAMKKβ, calcium/calmodulin kinase kinase beta; eIF2α, eukaryotic initiation factor 2 alpha; DAPK, death-associated protein kinase.
